MNXR199226: (R)-1-hydroxy-2-aminoethylphosphonate ammonia-lyase

Reaction: (E)-2-aminoethenylphosphonate (MNXM1410581) + H(+) (MNXM1) + H2O (WATER) = (1R)-(2-amino-1-hydroxyethyl)phosphonate (MNXM6613)
Mass and charge balanced.
EC numbers: 4.3.1.33 ((R)-1-hydroxy-2-aminoethylphosphonate ammonia-lyase)

The same reaction in each source database:
- KEGG R13193: (1R)-(2-Amino-1-hydroxyethyl)phosphonate <=> (E)-2-Aminoethenylphosphonate + H2O
- MetaCyc RXN-24065: (1R)-(2-amino-1-hydroxyethyl)phosphonate => (E)-2-aminoethenylphosphonate + H2O + H+
